# Aspartate aminotransferase (aspC, b0928, UniProt P00509); also called AspAT, Transaminase A

Organism: Escherichia coli K-12 MG1655
EC: 2.6.1.1
Location: Cytoplasm
General function: Involved in transferase activity
Specific function: L-aspartate + 2-oxoglutarate = oxaloacetate + L-glutamate

## Reactions
L-erythro-4-Hydroxyglutamate + alpha-Ketoglutarate <=> D-4-Hydroxy-2-oxoglutarate + L-Glutamate
L-Aspartic acid + Oxoglutaric acid => Oxalacetic acid + L-Glutamic acid + L-Glutamate
L-Glutamic acid + Oxalacetic acid + L-Glutamate => L-Aspartic acid + Oxoglutaric acid
Phenylpyruvic acid + L-Glutamic acid + L-Glutamate => Oxoglutaric acid + L-Phenylalanine

## Pathways
Alanine, aspartate and glutamate metabolism (ec00250); Arginine and proline metabolism (ec00330); Carbon fixation in photosynthetic organisms (ec00710); Cysteine and methionine metabolism (ec00270); Isoquinoline alkaloid biosynthesis (ec00950); Metabolic pathways (eco01100); Microbial metabolism in diverse environments (ec01120); Novobiocin biosynthesis (ec00401); Phenylalanine metabolism (ec00360); Phenylalanine, tyrosine and tryptophan biosynthesis (ec00400); Tropane, piperidine and pyridine alkaloid biosynthesis (ec00960); Tyrosine metabolism (ec00350)

## Metabolites
3-Mercaptopyruvic acid; 3-Sulfinoalanine; 3-Sulfinylpyruvic acid; 3-Sulfopyruvic acid; 4-Hydroxyphenylpyruvic acid; alpha-Ketoglutarate; Cysteic acid; D-4-Hydroxy-2-oxoglutarate; L-Aspartic acid; L-Cysteine; L-Glutamate; L-Phenylalanine; L-Tyrosine; Oxalacetic acid; Oxoglutaric acid; Phenylpyruvic acid

## Gene Ontology
Function: binding; catalytic activity; cofactor binding; pyridoxal phosphate binding; transaminase activity; transferase activity; transferase activity, transferring nitrogenous groups
Process: biosynthetic process; cellular amino acid and derivative metabolic process; cellular amino acid metabolic process; cellular metabolic process; metabolic process

## References
PMID 9278503, PMID 1993208, PMID 3521591, PMID 16738553, PMID 1868057, PMID 3298240, PMID 6378205, PMID 3897210, PMID 9298646, PMID 17713924, PMID 10556573, PMID 11148029, PMID 8905232, PMID 9891001, PMID 2513875, PMID 2007566